Relations of Homo sapiens NTAN1 in HumanCyc, through Pathway Commons
Pathway Commons derived these pairs by rule from the database's reactions. Any PMIDs belong to those reactions, and may not test the pair.

NTAN1 catalyses a step that precedes the step catalysed by ATE1 [PMID 21276945, 21375249]; CPS1 [PMID 6249820, 7248316, 21375249]; GLUL [PMID 8551033, 9359847, 21375249]; GMPR [PMID 21375249]; GMPR2 [PMID 21375249]; GNPDA1 [PMID 21375249]; GNPDA2 [PMID 21375249].